One subsystem of Recon3D flux-consistent model, a genome-scale metabolic model of Homo sapiens, version 3.01: 164 reactions and 112 genes (part 2 of 2).

- Deoxycytidylic Acid + Uridine-5'-TrIphosphate <-> Deoxycytidine-5'-Diphosphate + Uridine Diphosphate in the nucleus. Cytidylate Kinase (dCMP, CTP), Nuclear (EC 2.7.4.14), encoded by CMPK1. PMID 10462544, 11912132.
- Deoxyguanosine-5'-Triphosphate + Deoxycytidylic Acid <-> Deoxyguanosine-5'-Diphosphate + Deoxycytidine-5'-Diphosphate in the nucleus. Cytidylate Kinase (dCMP, dGTP), Nuclear (EC 2.7.4.14), encoded by CMPK1. PMID 10462544, 11912132.
- Deoxycytidylic Acid + Deoxycytidine-5'-Triphosphate <-> 2 Deoxycytidine-5'-Diphosphate in the nucleus. Cytidylate Kinase (dCMP, dCTP), Nuclear (EC 2.7.4.14), encoded by CMPK1. PMID 10462544, 11912132.
- Deoxycytidylic Acid + Deoxyadenosine Triphosphate <-> Deoxycytidine-5'-Diphosphate + Deoxyadenosine Diphosphate in the nucleus. Cytidylate Kinase (dCMP, dATP), Nuclear (EC 2.7.4.14), encoded by CMPK1. PMID 10462544, 11912132.
- ATP + Deoxyadenosine Diphosphate <-> Deoxyadenosine Triphosphate + ADP in the nucleus. Nucleoside-Diphosphate Kinase (ATP:dADP), Nuclear (EC 2.7.4.6), encoded by (NME2 and NME1) or (NME1 and NME2). PMID 7050910. Many nucleoside diphosphates (eight described) can act as acceptors. While many ribo- and deoxyribonucleoside triphosphates can act as donors, only ATP is chosen as a donor to minimize the number of total reactions.. Presence in the nucleus
- Deoxyadenosine Triphosphate + Uridine-5'-Monophosphate <-> Deoxyadenosine Diphosphate + Uridine Diphosphate in the nucleus. UMP Kinase (dATP), Nuclear (EC 2.7.4.14), encoded by CMPK1. PMID 10462544, 11912132.
- Uridine-5'-TrIphosphate + Deoxycytidine <-> H+ + Deoxycytidylic Acid + Uridine Diphosphate in the nucleus. Deoxycytidine Kinase, Nuclear (UTP) (EC 2.7.1.74), encoded by DCK. PMID 10387103, 12535661, 9342341. IT (2.7.1.74)
- ATP + Deoxycytidylic Acid <-> Deoxycytidine-5'-Diphosphate + ADP in the nucleus. Cytidylate Kinase (dCMP), Nuclear (EC 2.7.4.14), encoded by CMPK1. PMID 10462544, 11912132.
- Deoxycytidylic Acid + GTP <-> Deoxycytidine-5'-Diphosphate + GDP in the nucleus. Cytidylate Kinase (dCMP, GTP), Nuclear (EC 2.7.4.14), encoded by CMPK1. PMID 10462544, 11912132.
- ATP + Deoxycytidine-5'-Diphosphate <-> Deoxycytidine-5'-Triphosphate + ADP in the nucleus. Nucleoside-Diphosphate Kinase (ATP:dCDP), Nuclear (EC 2.7.4.6), encoded by (NME2 and NME1) or (NME1 and NME2). PMID 7050910. Many nucleoside diphosphates (eight described) can act as acceptors. While many ribo- and deoxyribonucleoside triphosphates can act as donors, only ATP is chosen as a donor to minimize the number of total reactions.. Presence in the nucleus
- Deoxycytidine-5'-Triphosphate + Uridine-5'-Monophosphate <-> Deoxycytidine-5'-Diphosphate + Uridine Diphosphate in the nucleus. UMP Kinase (dCTP), Nuclear (EC 2.7.4.14), encoded by CMPK1. PMID 10462544, 11912132.
- ATP + Uridine Diphosphate <-> Uridine-5'-TrIphosphate + ADP in the nucleus. Nucleoside-Diphosphate Kinase (ATP:UDP), Nuclear (EC 2.7.4.6), encoded by (NME2 and NME1) or (NME1 and NME2). Many nucleoside diphosphates (eight described) can act as acceptors. While many ribo- and deoxyribonucleoside triphosphates can act as donors, only ATP is chosen as a donor to minimize the number of total reactions.
- Uridine-5'-TrIphosphate + Uridine-5'-Monophosphate <-> 2 Uridine Diphosphate in the nucleus. UMP Kinase (UTP), Nuclear (EC 2.7.4.14), encoded by CMPK1. PMID 10462544, 11912132.
- GTP + Uridine-5'-Monophosphate <-> Uridine Diphosphate + GDP in the nucleus. UMP Kinase (GTP), Nuclear (EC 2.7.4.14), encoded by CMPK1. PMID 10462544, 11912132.
- ATP + GDP <-> ADP + GTP in the nucleus. Nucleoside-Diphosphate Kinase (ATP:GDP), Nuclear (EC 2.7.4.6), encoded by (NME2 and NME1) or (NME1 and NME2). PMID 15242782. Many nucleoside diphosphates (eight described) can act as acceptors. While many ribo- and deoxyribonucleoside triphosphates can act as donors, only ATP is chosen as a donor to minimize the number of total reactions.
- Deoxyguanosine-5'-Triphosphate + Uridine-5'-Monophosphate <-> Deoxyguanosine-5'-Diphosphate + Uridine Diphosphate in the nucleus. UMP Kinase (dGTP), Nuclear (EC 2.7.4.14), encoded by CMPK1. PMID 10462544, 11912132.
- ATP + Deoxyguanosine-5'-Diphosphate <-> Deoxyguanosine-5'-Triphosphate + ADP in the nucleus. Nucleoside-Diphosphate Kinase (ATP:dGDP), Nuclear (EC 2.7.4.6), encoded by (NME2 and NME1) or (NME1 and NME2). PMID 7050910. Many nucleoside diphosphates (eight described) can act as acceptors. While many ribo- and deoxyribonucleoside triphosphates can act as donors, only ATP is chosen as a donor to minimize the number of total reactions.. Presence in the nucleus
- ATP + Uridine-5'-Monophosphate <-> Uridine Diphosphate + ADP in the nucleus. UMP Kinase, Nuclear (EC 2.7.4.14), encoded by CMPK1. PMID 10462544, 11912132.
- ATP + Deoxycytidine <-> H+ + Deoxycytidylic Acid + ADP in the nucleus. Deoxycytidine Kinase, Nuclear (ATP) (EC 2.7.1.74), encoded by DCK. PMID 10387103, 12535661, 9342341. IT (2.7.1.74)
- H+ + H2O + 2-Deoxyadenosine -> Ammonium + Deoxyinosine in the extracellular space. Deoxyadenosine Deaminase, Extracellular (EC 3.5.4.4), encoded by ADA. PMID 12381379, 15016824. adenosine deaminase has been found on cell surface in human (Gonzales-Gronow et al, JBC, 2004,279,20993-20998). IT
- ATP + Deoxycytidine <-> H+ + ADP + Deoxycytidylic Acid in the mitochondrion. Deoxycytidine Kinase, Mitochondrial (ATP) (EC 2.7.1.74), no gene assigned. PMID 265735. IT (2.7.1.74)
- H2O + H+ + Deoxycytidine -> Ammonium + Deoxyuridine in the nucleus. Deoxycytidine Deaminase, Nuclear (EC 3.5.4.14), encoded by AICDA. PMID 15087440.
- ATP + Deoxyguanosine -> H+ + ADP + Dgmp in the mitochondrion. Deoxyguanosine Kinase (EC 2.7.1.113), encoded by DGUOK or DGUOK or DGUOK or DGUOK or DGUOK. PMID 12535661, 8692979.
- Deoxyadenosine Triphosphate + Dgmp <-> Deoxyadenosine Diphosphate + Deoxyguanosine-5'-Diphosphate in the mitochondrion. Deoxyguanylate Kinase (dGMP:dATP), Mitochondrial (EC 2.7.4.8), no gene assigned. Added EC- JLR IT
- ATP + Deoxyadenosine Diphosphate -> ADP + Deoxyadenosine Triphosphate in the mitochondrion. Nucleoside-Diphosphate Kinase (ATP:dADP), Mitochondrial (EC 2.7.4.6), encoded by NME4 or NME6. PMID 9099850. Many nucleoside diphosphates (eight described) can act as acceptors. While many ribo- and deoxyribonucleoside triphosphates can act as donors, only ATP is chosen as a donor to minimize the number of total reactions.
- ATP + Deoxyguanosine-5'-Diphosphate -> ADP + Deoxyguanosine-5'-Triphosphate in the mitochondrion. Nucleoside-Diphosphate Kinase (ATP:dGDP), Mitochondrial (EC 2.7.4.6), encoded by NME4 or NME6. PMID 9099850. Many nucleoside diphosphates (eight described) can act as acceptors. While many ribo- and deoxyribonucleoside triphosphates can act as donors, only ATP is chosen as a donor to minimize the number of total reactions.
- ATP + Deoxyuridine -> H+ + ADP + Deoxyuridine-5'-Monophosphate in the cytosol. Deoxyuridine Kinase (ATP:Deoxyuridine) (EC 2.7.1.21), encoded by TK1 or TK2. PMID 12535661, 9342341.
- H2O + Inosine-5'-Diphosphate -> H+ + Orthophosphate + Inosine-5'-Monophosphate in the extracellular space. Nucleoside-Diphosphatase (IDP), Extracellular (EC 3.6.1.6), encoded by CANT1 or ENTPD1 or ENTPD8 or ENTPD3. PMID 12234496, 12600208.
- H2O + Uridine Diphosphate -> H+ + Orthophosphate + Uridine-5'-Monophosphate in the endoplasmic reticulum. Nucleoside-Diphosphatase (UDP), Endoplasmic Reticulum (EC 3.6.1.6), encoded by CANT1 or ENTPD5 or ENTPD4. PMID 10369669.
- Uridine Diphosphate + H2O -> H+ + Orthophosphate + Uridine-5'-Monophosphate in the Golgi apparatus. Nucleoside-Diphosphatase (UDP), Golgi Apparatus (EC 3.6.1.6), encoded by ENTPD4. PMID 10393803, 10858452, 9556635.
- H2O + Uridine-5'-TrIphosphate -> H+ + Orthophosphate + Uridine Diphosphate in the extracellular space. Nucleoside-Diphosphatase (UTP), Extracellular (EC 3.6.1.6), encoded by CANT1 or ENTPD1 or ENTPD8 or ENTPD3. PMID 12234496, 12600208.
- H2O + Uridine Diphosphate -> H+ + Orthophosphate + Uridine-5'-Monophosphate in the extracellular space. Nucleoside-Diphosphatase (UDP), Extracellular (EC 3.6.1.6), encoded by CANT1 or ENTPD1 or ENTPD8 or ENTPD3. PMID 12600208.
- H2O + Uridine-5'-Monophosphate -> Orthophosphate + Uridine in the extracellular space. 5'-Nucleotidase (UMP), Extracellular (EC 3.1.3.5), encoded by NT5E. PMID 2840110. Wide specificity for 5'-nucleotides Also see EC 3.1.3.31
- ATP + Deoxyinosine-5'-Diphosphate <-> ADP + Deoxyinosine-5'-Triphosphate in the cytosol. Nucleoside-Diphosphate Kinase (ATP:DIDP) (EC 2.7.4.6), encoded by (NME3) or (NME2 and NME1) or (NME6) or (NME7) or (NME7) or (NME2 and NME1). PMID 7050910. Many nucleoside diphosphates (eight described) can act as acceptors. While many ribo- and deoxyribonucleoside triphosphates can act as donors, only ATP is chosen as a donor to minimize the number of total reactions.
- H2O + Deoxyinosine-5'-Triphosphate -> H+ + Diphosphate + 2-Deoxyinosine 5-Phosphate in the cytosol. Nucleoside Triphosphate Pyrophosphorylase (dITP) (EC 3.6.1.19), encoded by ITPA or ITPA. PMID 11278832.
- H2O + 2-Deoxyinosine 5-Phosphate -> Orthophosphate + Deoxyinosine in the cytosol. 5'-Nucleotidase (DIMP) (EC 3.1.3.5), encoded by NT5C or PHEX. PMID 10899995. Wide specificity for 5'-nucleotides Also see EC 3.1.3.31
- ATP + Deoxyinosine-5'-Diphosphate <-> ADP + Deoxyinosine-5'-Triphosphate in the nucleus. Nucleoside-Diphosphate Kinase (ATP:DIDP), Nuclear (EC 2.7.4.6), encoded by (NME2 and NME1) or (NME1 and NME2). PMID 7050910. Many nucleoside diphosphates (eight described) can act as acceptors. While many ribo- and deoxyribonucleoside triphosphates can act as donors, only ATP is chosen as a donor to minimize the number of total reactions. . Presence in the nucleus
- ATP + Deoxythymidine-5'-Diphosphate -> ADP + Deoxythymidine-5'-Triphosphate in the mitochondrion. Nucleoside-Diphosphate Kinase (ATP:dTDP), Mitochondrial (EC 2.7.4.6), encoded by NME4. PMID 9099850. Many nucleoside diphosphates (eight described) can act as acceptors. While many ribo- and deoxyribonucleoside triphosphates can act as donors, only ATP is chosen as a donor to minimize the number of total reactions.
- ATP + Deoxythymidine-5'-Diphosphate <-> ADP + Deoxythymidine-5'-Triphosphate in the nucleus. Nucleoside-Diphosphate Kinase (ATP:dTDP), Nuclear (EC 2.7.4.6), encoded by (NME2 and NME1) or (NME1 and NME2). PMID 7050910. Many nucleoside diphosphates (eight described) can act as acceptors. While many ribo- and deoxyribonucleoside triphosphates can act as donors, only ATP is chosen as a donor to minimize the number of total reactions.. Presence in the nucleus
- ATP + Deoxyuridine-5'-Diphosphate <-> ADP + Deoxyuridine-5'-Triphosphate in the nucleus. Nucleoside-Diphosphate Kinase (ATP:dUDP), Nuclear (EC 2.7.4.6), encoded by (NME2 and NME1) or (NME1 and NME2). PMID 7050910. Many nucleoside diphosphates (eight described) can act as acceptors. While many ribo- and deoxyribonucleoside triphosphates can act as donors, only ATP is chosen as a donor to minimize the number of total reactions.. Presence in the nucleus
- H2O + Deoxyuridine-5'-Triphosphate -> Diphosphate + H+ + Deoxyuridine-5'-Monophosphate in the nucleus. DUTP Diphosphatase, Nuclear (EC 3.6.1.23), encoded by DUT. PMID 12799180, 8631816, 9070952.
- ATP + Deoxycytidine-5'-Diphosphate -> ADP + Deoxycytidine-5'-Triphosphate in the mitochondrion. Nucleoside-Diphosphate Kinase (ATP:dCDP), Mitochondrial (EC 2.7.4.6), encoded by NME4. PMID 9099850. Many nucleoside diphosphates (eight described) can act as acceptors. While many ribo- and deoxyribonucleoside triphosphates can act as donors, only ATP is chosen as a donor to minimize the number of total reactions.
- ATP + Inosine-5'-Diphosphate <-> ADP + Iinosine-5'-Triphosphate in the nucleus. Nucleoside-Diphosphate Kinase (ATP:IDP), Nuclear (EC 2.7.4.6), encoded by (NME2 and NME1) or (NME1 and NME2).
- H2O + Cytidine 5'-Monophosphate -> Orthophosphate + Cytidine in the extracellular space. 5'-Nucleotidase (CMP), Extracellular (EC 3.1.3.5), encoded by NT5E or NT5C. PMID 8450671. Wide specificity for 5'-nucleotides Also see EC 3.1.3.31
- H2O + AMP -> Adenosine + Orthophosphate in the extracellular space. 5'-Nucleotidase (AMP), Extracellular (EC 3.1.3.5), encoded by NT5E or NT5C. PMID 14578500. Wide specificity for 5'-nucleotides Also see EC 3.1.3.31
- H2O + GTP -> H+ + Orthophosphate + GDP in the extracellular space. Nucleoside-Triphosphatase (GTP) (EC 3.6.1.15), encoded by CANT1 or ENTPD1 or ENTPD8 or ENTPD3. PMID 12234496, 12600208.
- H2O + GDP -> H+ + Orthophosphate + Guanosine-5'-Monophosphate in the extracellular space. Nucleoside-Diphosphatase (GDP), Extracellular (EC 3.6.1.6), encoded by CANT1 or ENTPD1 or ENTPD8 or ENTPD3. PMID 12234496, 12600208. EC is 3.6.1.42? NCD
- H2O + Guanosine-5'-Monophosphate -> Orthophosphate + Guanosine in the extracellular space. 5'-Nucleotidase (GMP), Extracellular (EC 3.1.3.5), encoded by NT5E or NT5C. PMID 16325434. Wide specificity for 5'-nucleotides Also see EC 3.1.3.31
- H2O + 3,5-Cyclic Adenosine Monophosphate -> H+ + AMP in the Golgi apparatus. 3', 5'-Cyclic-Nucleotide Phosphodiesterase, Golgi (EC 3.1.4.17), encoded by PDE10A.
- H2O + 3,5-Cyclic Guanosine Monophosphate -> H+ + Guanosine-5'-Monophosphate in the Golgi apparatus. 3', 5'-Cyclic-Nucleotide Phosphodiesterase, Golgi (EC 3.1.4.17), encoded by PDE10A. PMID 14604994.
- 3,5-Cyclic Guanosine Monophosphate + H2O -> H+ + Guanosine-5'-Monophosphate in the nucleus. 3', 5'-Cyclic-Nucleotide Phosphodiesterase, Nucleus (EC 3.1.4.17), encoded by PDE9A. PMID 12565835, 14527714, 9624146.
- H+ + ATP + Sulfate -> Diphosphate + 5-Adenylyl Sulfate in the cytosol. Sulfate Adenylyltransferase (EC 2.7.7.4), encoded by PAPSS2 or PAPSS1. PMID 11931637, 12716056.
- ATP + 5-Adenylyl Sulfate -> H+ + ADP + 3'-Phosphoadenylyl Sulfate in the cytosol. Adenylyl-Sulfate Kinase (EC 2.7.1.25), encoded by PAPSS2 or PAPSS1. PMID 11931637, 12716056.
- H2O + 3'-Phosphoadenylyl Sulfate -> Orthophosphate + 5-Adenylyl Sulfate in the cytosol. 3', 5'-Bisphosphate Nucleotidase (Paps) (EC 3.1.3.7), encoded by BPNT1. PMID 10224133.
- H2O + Oxygen + Hypoxanthine -> Hydrogen Peroxide + Xanthine in the cytosol. Hypoxanthine:Oxygen Oxidoreductase (EC 1.17.3.2), encoded by XDH. PMID 11993848, 1643670, 3010873, 8343533.
- ATP + AMP <-> 2 ADP in the cytosol. Adenylate Kinase (EC 2.7.4.3), encoded by AK7 or AK1 or AK5 or AK5 or AK2.
- H2O + Adenosine 3,5-Bismonophosphate -> Orthophosphate + AMP in the cytosol. 3', 5'-Bisphosphate Nucleotidase (EC 3.1.3.7), encoded by BPNT1. PMID 10224133.
- Orthophosphate + Deoxyuridine <-> 2-Deoxy-D-Ribose 1-Phosphate + Uracil in the cytosol. Deoxyuridine Phosphorylase (EC 2.4.2.1, 2.4.2.2, 2.4.2.3), encoded by PNP or UPP2. PMID 11278417, 12849978, 6087295, 9305963.
- ATP + Inosine-5'-Diphosphate <-> ADP + Iinosine-5'-Triphosphate in the cytosol. Nucleoside-Diphosphate Kinase (ATP:IDP) (EC 2.7.4.6), encoded by (NME3) or (NME2 and NME1) or (NME6) or (NME7) or (NME7) or (NME2 and NME1).
- H2O + Iinosine-5'-Triphosphate -> H+ + Diphosphate + Inosine-5'-Monophosphate in the cytosol. Nucleoside Triphosphate Pyrophosphorylase (ITP) (EC 3.6.1.19), encoded by ITPA or ITPA. PMID 11278832.
- ATP + Thymidine -> H+ + ADP + Deoxythymidine-5'-Phosphate in the cytosol. Thymidine Kinase (ATP:Thymidine) (EC 2.7.1.145, 2.7.1.21), encoded by TK2 or TK1.
- H2O + AMP -> Orthophosphate + Adenosine in the cytosol. 5'-Nucleotidase (AMP) (EC 3.1.3.5), encoded by NT5C2 or NT5C1B or NT5C1B or NT5C or NT5C1A or NT5C3A. PMID 11133996. Wide specificity for 5'-nucleotides Also see EC 3.1.3.31
- ATP + Adenosine -> H+ + ADP + AMP in the cytosol. Adenosine Kinase (EC 2.7.1.20, 2.7.1.74), encoded by ADK or ADK.
- H2O + Adenosine-5'-Diphosphate-Ribose -> 2 H+ + AMP + Alpha-D-Ribose 5-Phosphate in the cytosol. ADPribose Diphosphatase (EC 3.6.1.13), encoded by NUDT5. PMID 10567213, 10722730, 12717453.
- AMP + GTP <-> ADP + GDP in the mitochondrion. Adentylate Kinase (GTP) (EC 2.7.4.10, 2.7.4.4), encoded by AK3. PMID 11485571.
- ATP + GDP <-> ADP + GTP in the mitochondrion. Nucleoside-Diphosphate Kinase (ATP:GDP), Mitochondrial (EC 2.7.4.6), encoded by NME4 or NME6. PMID 9099850. Many nucleoside diphosphates (eight described) can act as acceptors. While many ribo- and deoxyribonucleoside triphosphates can act as donors, only ATP is chosen as a donor to minimize the number of total reactions.
- H2O + H+ + 2-Deoxyadenosine -> Ammonium + Deoxyinosine in the cytosol. Deoxyadenosine Deaminase (EC 3.5.4.4), encoded by ADA. PMID 12381379, 15016824.
- ATP + 2-Deoxyadenosine -> H+ + ADP + Deoxyadenosine Monophosphate in the cytosol. Deoxyadenosine Kinase (EC 2.7.1.76), no gene assigned. PMID 6317685. Deoxyguanosine can also act as acceptor. Possibly identical with EC 2.7.1.74 deoxycytidine kinase.
- H2O + Deoxyadenosine Monophosphate -> Orthophosphate + 2-Deoxyadenosine in the cytosol. 5'-Nucleotidase (dAMP) (EC 3.1.3.5), encoded by NT5C2 or NT5C or NT5C1B or NT5C1B or NT5C1A or NT5C3A or NT5E. PMID 8450671. Wide specificity for 5'-nucleotides Also see EC 3.1.3.31
- ATP + Deoxyuridine -> H+ + ADP + Deoxyuridine-5'-Monophosphate in the mitochondrion. Deoxyuridine Kinase (ATP:Deoxyuridine), Mitochondrial (EC 2.7.1.21), encoded by TK2. PMID 12535661, 9342341.
- H2O + Deoxyuridine-5'-Monophosphate -> Orthophosphate + Deoxyuridine in the mitochondrion. 5'-Nucleotidase (dUMP), Mitochondrial (EC 3.1.3.5), encoded by NT5M. PMID 10899995. Wide specificity for 5'-nucleotides Also see EC 3.1.3.31
- ATP + Deoxyuridine-5'-Monophosphate <-> ADP + Deoxyuridine-5'-Diphosphate in the mitochondrion. Uridylate Kinase (dUMP), Mitochondrial (EC 2.7.4.14), encoded by DTYMK. PMID 17999954.
- ATP + Deoxyuridine-5'-Diphosphate <-> ADP + Deoxyuridine-5'-Triphosphate in the mitochondrion. Nucleoside-Diphosphate Kinase (ATP:dUDP), Mitochondrial (EC 2.7.4.6), encoded by NME4 or NME6. PMID 9099850. Many nucleoside diphosphates (eight described) can act as acceptors. While many ribo- and deoxyribonucleoside triphosphates can act as donors, only ATP is chosen as a donor to minimize the number of total reactions.
- H2O + Deoxyuridine-5'-Triphosphate -> H+ + Diphosphate + Deoxyuridine-5'-Monophosphate in the mitochondrion. DUTP Diphosphatase (EC 3.6.1.23), encoded by DUT or ITPA. PMID 12799180, 8631816, 9070952.
- H2O + Deoxythymidine-5'-Phosphate -> Orthophosphate + Thymidine in the mitochondrion. 5'-Nucleotidase (dTMP), Mitochondrial (EC 3.1.3.5), encoded by NT5M. PMID 10899995. Wide specificity for 5'-nucleotides Also see EC 3.1.3.31
- ATP + Thymidine -> H+ + ADP + Deoxythymidine-5'-Phosphate in the mitochondrion. Thymidine Kinase (ATP:Thymidine) (EC 2.7.1.21), encoded by TK2. PMID 12535661, 9342341.
- ATP + Deoxyguanosine -> H+ + ADP + Dgmp in the cytosol. ATP:Deoxyguanosine 5-Phosphotransferase (EC 2.7.1.113), encoded by DGUOK. PMID 15748706.
- H2O + Dgmp -> Orthophosphate + Deoxyguanosine in the cytosol. 5'-Nucleotidase (dGMP) (EC 3.1.3.5), encoded by NT5C2 or NT5C or NT5C1B or NT5C1B or NT5C1A or NT5C3A or NT5E. PMID 10899995. Wide specificity for 5'-nucleotides Also see EC 3.1.3.31

Subsystem: Nucleotide interconversion